EC 1.3.1.21: 7-dehydrocholesterol reductase (BRENDA) (part 1 of 3)
Reaction: cholesterol + NADP+ = cholesta-5,7-dien-3beta-ol + NADPH + H+
Class: Oxidoreductases > Acting on the CH-CH group of donors > With NAD+ or NADP+ as acceptor
Synonyms: 3-hydroxysterol DELTA7-reductase, 3beta-hydroxysterol DELTA7-reductase, 3beta-hydroxysterol-DELTA7-reductase, 7-dehydrocholesterol DELTA7 reductase, 7-dehydrocholesterol DELTA7-reductase, 7-DHC reductase, 7-DHCR, DAF-36, DELTA5,7-sterol DELTA7-reductase, Des7, Dhcr7, Dhcr7-AS-1, Dhcr7-AS-2, Dhcr7-AS-4, Dwarf5 protein, Neverland, Nvd, reductase, 7-dehydrocholesterol, Sterol delta-7-reductase, sterol DELTA7 reductase, sterol DELTA7-reductase
BRENDA pathways: cholesterol biosynthesis
KEGG pathways: Biosynthesis of secondary metabolites; Steroid biosynthesis
MetaCyc pathways: 24-epi-campesterol, fucosterol, and clionasterol biosynthesis (diatoms); cholesterol biosynthesis (algae, late side-chain reductase); cholesterol biosynthesis (diatoms); cholesterol biosynthesis (plants, early side-chain reductase); cholesterol biosynthesis I; cholesterol biosynthesis II (via 24,25-dihydrolanosterol); cholesterol biosynthesis III (via desmosterol); phytosterol biosynthesis (plants)

Protein in Homo sapiens: studied in [Waterham 2000, Honda 1998, Honda 1999, Ginat 2004, Correa-Cerro 2005, Koide 2006, Lauth 2010, Horling 2012, Hall 2013, Prabhu 2014, Luu 2015, Zou 2015, Boland 2016, Prabhu 2016, Kohlhaas 2021]; gene dhcr7, enzyme DHCR7 [Jira 2003]; DHCR7 (Q9UBM7) (enzyme Dhcr7, gene dhcr7) [Shim 2004]; DHCR7 (Q9UBM7) (enzyme Dhcr7, no additional isoforms, no alternative splicing) [Lee 2002]; expression in Caenorhabditis elegans [Lee 2005]; patients with Smith-Lemli-Opitz syndrome [Anstey 2005, Cardoso 2005]; DHCR7 (Q9UBM7) (patient with Smith-Lemli-Opitz syndrome) [Romano 2005]; DHCR7 (Q9UBM7) [Xiao 2020]
Natural substrates and products in Homo sapiens: cholesta-5,7-dien-3-beta-ol + NADPH -> cholesterol + NADP+ (defect in cholesterol biosynthesis cause multiple congenital, developmental and morphogenic anomalies, e.g. the Smith-Lemli-Opitz syndrome due to a gene mutation, overview) [Waterham 2000, Honda 1999]; cholesta-5,7-dien-3-beta-ol + NADPH -> cholesterol + NADP+ (cholesterol biosynthesis) [Waterham 2000, Honda 1998]; cholesta-5,7-dien-3beta-ol + NADPH -> cholesterol + NADP+ (terminal step in cholesterol de novo biosynthesis, physiological role, overview) [Jira 2003]; a mutational enzyme defect causes the Smith-Lemli-Opitz syndrome, a severe developmental disorder associated with multiple congenital anomalies, with low cholesterol and high precurosor 7-hydrocholesterol contents in plasma and tissues, clinical symptoms, overview [Jira 2003]; cholesta-5,7-dien-3beta-ol + NADPH -> cholesterol + NADP+ (last step in cholesterol biosynthesis) [Shim 2004]; reduced enzyme activity due to mutation leads to holoprosencephaly in vivo, phenotype [Shim 2004]; cholesta-5,7-dien-3beta-ol + NADPH -> cholesterol + NADP+ (enzyme catalyzes the terminal step in cholesterol biosynthesis by reducing 7-dehydrocholesterol) [Lee 2002]; cholesta-5,7-dien-3beta-ol + NADPH -> cholesterol + NADP+ (final step in cholesterol biosynthesis) [Ginat 2004]; over 92% reduced enzyme activity, due to autosomal recessive mutational disorder, leads to the Smith-Lemli-Opitz syndrome in multiple cell types [Ginat 2004]; 7-dehydrodesmosterol + NADPH -> desmosterol + NADP+ (terminal step in desmosterol de novo biosynthesis, pathway and physiological role, overview) [Correa-Cerro 2005]; cholesta-5,7-dien-3beta-ol + NADPH -> cholesterol + NADP+ (terminal step in cholesterol de novo biosynthesis, pathway and physiological role, overview) [Correa-Cerro 2005]; several enzyme mutational defects cause the Smith-Lemli-Opitz syndrome, a severe developmental disorder associated with multiple congenital malformations and mental retardation, or desmosterolosis and lathosterolosis, rare autosomal recessive disorders, defect cholesterol synthesis, clinical symptoms, overview [Correa-Cerro 2005]; cholesta-5,7-dien-3beta-ol + NADPH + H+ -> cholesterol + NADP+ [Prabhu 2014]; cholesterol + NADP+ -> cholesta-5,7-dien-3beta-ol + NADPH + H+ [Luu 2015, Zou 2015, Boland 2016, Prabhu 2016]; desmosterol + NADP+ -> 7-dehydrodesmosterol + NADPH + H+ [Prabhu 2016]
Substrates and products in Homo sapiens: cholesta-5,7-dien-3beta-ol + NADPH -> cholesterol + NADP+ (wide substrate spectrum) [Waterham 2000]; cholesta-7-en-3beta-ol + NADPH -> ? (i.e. lathosterol) [Waterham 2000]; ergosta-5,7,22-trien-3beta-ol + NADPH -> ergosta-5,22-diene-3beta-ol + NADP+ (i.e. ergosterol; product: i.e. brassicasterol) [Waterham 2000, Honda 1999]; cholesta-5,7-dien-3beta-ol + NADPH -> cholesterol + NADP+ [Honda 1998, Honda 1999]; cholesta-5,7-dien-3beta-ol + NADPH -> cholesterol + NADP+ (i.e. 7-dehydrocholesterol) [Jira 2003, Shim 2004, Lee 2002, Ginat 2004, Correa-Cerro 2005]; 7-dehydrodesmosterol + NADPH -> desmosterol + NADP+ [Correa-Cerro 2005]
Cofactors in Homo sapiens: NADPH (strictly dependent on) [Waterham 2000]; NADPH [Honda 1998, Honda 1999, Jira 2003, Lee 2002, Ginat 2004, Correa-Cerro 2005, Prabhu 2014]; NADP+ [Luu 2015, Zou 2015, Boland 2016, Prabhu 2016]
Metals and ions in Homo sapiens: Iron (iron-dependent) [Waterham 2000]
Activators (+) in Homo sapiens: sterol regulatory element-binding protein cleavage-activating protein [Waterham 2000]; sterol regulatory element (two sterol regulatory elements that bind sterol regulatory element-binding protein-2 work in cooperation to synergistically activate the enzyme) [Prabhu 2014]
Inhibitors (-) in Homo sapiens: 4-(2-[1-(n-chlorocinnamyl) piperazin-4-yl] ethyl) benzoic acid [Waterham 2000, Honda 1999]; EDTA [Waterham 2000]; feed-back inhibition through 3-hydroxy-3-methylglutaryl-CoA reductase [Waterham 2000, Honda 1998]; trans-1,4-Bis-(2-chlorobenzylaminomethyl)cyclohexane dihydrochloride (i.e. AY-9944, hypercholesterolaemic drug) [Waterham 2000]; in enzyme deficiency, accumulated 7-dehydrocholesterol suppresses sterol biosynthesis in vivo [Jira 2003]; AY9944 (noncompetitive, specific inhibitor) [Correa-Cerro 2005]; BM15.766 (noncompetitive, specific inhibitor) [Correa-Cerro 2005]; AY9944 i.e. AY9944, competitive inhibitor of DHCR7 enzyme activity and inductor of DHCR7 expression. It blocks hedgehog signaling upstream of the Gli transcription factors, overview [Lauth 2010]; 2-[2-(4-chlorophenyl)ethyl]-6-hydroxy-7-methoxy-1,2,3,4-tetrahydroisoquinoline (strong and selective inhibition of 7-dehydrocholesterol reductase, stronger inhibition of overall cholesterol biosynthesis than BM 15.766, presently the most selective known inhibitor of 7-DHCR) [Horling 2012]; BM 15.766 [Horling 2012]; 25-hydroxyvitamin D3 [Zou 2015]; cyclopamine (treatment of adult human epidermal keratinocytes with 0.01 mM cyclopamine results in a decrease in enzyme activity (50% of control activity at 3 h)) [Zou 2015]; not inhibited by 1alpha,25-dihydroxyvitamin D3 and vitamin D3 [Zou 2015]; (+)-pachysamine B [Boland 2016]; 3'-methoxy-4'-hydroxyclomiphene [Boland 2016]; afimoxifene [Boland 2016]; Chloropromazine [Boland 2016]; clozapine [Boland 2016]; cyclopamine [Boland 2016]; doxorubicin [Boland 2016]; epipachysamine D [Boland 2016]; haloperidol [Boland 2016]; LY-117018 [Boland 2016]; monomethylarsonous acid [Boland 2016]; N-nitrosodimethylamine [Boland 2016]; nafoxidine [Boland 2016]; ochratoxin A [Boland 2016]; potassium dichromate [Boland 2016]; proadifen [Boland 2016]; progesterone [Boland 2016]; rel-ormeloxifene [Boland 2016]; simvastatin [Boland 2016]; tamoxifen [Boland 2016]; tesmilifene [Boland 2016]; trioxifene [Boland 2016]
IC50 in Homo sapiens: 0.0000023 mM for BM 15.766 (whole-cell assay, pH not specified in the publication, temperature not specified in the publication) [Horling 2012]; 0.0005 mM for 2-[2-(4-chlorophenyl)ethyl]-6-hydroxy-7-methoxy-1,2,3,4-tetrahydroisoquinoline (whole-cell assay, pH not specified in the publication, temperature not specified in the publication) [Horling 2012]; 0.000012 mM for tamoxifen (pH and temperature not specified in the publication) [Boland 2016]; 0.000022 mM for 3'-methoxy-4'-hydroxyclomiphene (pH and temperature not specified in the publication) [Boland 2016]; 0.00015 mM for doxorubicin (pH and temperature not specified in the publication) [Boland 2016]; 0.0006 mM for (+)-pachysamine B (pH and temperature not specified in the publication) [Boland 2016]; 0.02 mM for epipachysamine D (pH and temperature not specified in the publication) [Boland 2016]
Specific activity in Homo sapiens: 0.000605 µmol/min/mg [Honda 1998]; relative activity levels in healthy persons, heterozygous persons, and Smith-Lemli-Opitz syndrome patients [Ginat 2004]
Function in Homo sapiens: physiological function Dhcr7 inhibits hedgehog signaling in a Smo-independent manner, overview [Lauth 2010]; malfunction (enzyme absence leads to the devastating fetal developmental disorder Smith-Lemli-Opitz syndrome) [Prabhu 2014]; metabolism (the enzyme catalyzes the final step of cholesterol synthesis via the Kandutsch-Russell pathway, and is crucial in maintaining cellular cholesterol levels) [Prabhu 2014]; metabolism (the enzyme is important for both cholesterol and vitamin D synthesis) [Luu 2015]; malfunction (the Lemli-Opitz syndrome results from mutations in the 7-dehydrocholesterol reductase gene) [Boland 2016]; malfunction (mutations in the enzyme gene lead to the developmental disease Smith-Lemli-Opitz syndrome which can also result in fetal mortality) [Prabhu 2016]; metabolism (the enzyme exerts complex biological effects, involved in both cholesterol and vitamin D production) [Prabhu 2016]; physiological function (interaction with endothelial cells for 48 h down-regulates expression of genes in vascular smooth muscle cells controlling rate-limiting steps of the cholesterol biosynthesis such as HMG-CoA reductase, HMG-CoA-synthase-1, 24-dehydrocholesterol reductase and DHCR7. A decrease in the abundance of 24-dehydrocholesterol reductase and lower cholesterol levels in vascular smooth muscle cells cocultured with endothelial cells is observed) [Kohlhaas 2021]; physiological function (upon DNA and RNA viral infection, macrophages reduce 7-dehydrocholesterol reductase (DHCR7) expression. DHCR7 deficiency or treatment with 7-dehydrocholesterol (7-DHC) can specifically promote phosphorylation of IRF3 and enhance type I interferon production in macrophages. Viral infection or 7-DHC treatment enhances AKT3 expression and activation. Deletion of DHCR7 and the DHCR7 inhibitors including AY9944 and the chemotherapy drug tamoxifen promote clearance of Zika virus and multiple viruses in vitro or in vivo) [Xiao 2020]
Expression in Homo sapiens: trans-1,4-bis(2-chlorobenzaminomethyl)cyclohexane dihydrochloride, i.e. AY9944, is a competitive inhibitor of DHCR7 enzyme activity and inductor of DHCR7 expression. The DHCR7 expression is also activated by antipsychotic drugs, e.g. clozapine, chlorpromazine, haloperidol, and antidepressants such as imipramine, overview (up-regulated) [Lauth 2010]
Localisation in Homo sapiens: microsome [Waterham 2000, Honda 1998, Shim 2004]; membrane topology model [Waterham 2000]; membrane (9 putative transmembrane segments, predicted membrane topology of the enzyme) [Jira 2003]; endoplasmic reticulum membrane Dhcr7 is a nine-pass transmembrane protein in the endoplasmic reticulum [Lauth 2010]; endoplasmic reticulum [Prabhu 2016]; membrane [Prabhu 2016]
Source tissue in Homo sapiens: fibroblast [Waterham 2000]; liver [Waterham 2000, Honda 1998]; monocyte [Honda 1998]; adrenal gland (high expression level) [Jira 2003]; brain (high expression level) [Jira 2003]; liver (high expression level) [Jira 2003]; testis (high expression level) [Jira 2003]; fetus (with holoprosencephaly at gestation age of 21 to 33 weeks) [Shim 2004]; Hep-G2 cell [Lee 2002, Zou 2015]; amniocyte (of healthy persons, heterozygous persons, and Smith-Lemli-Opitz syndrome patients) [Ginat 2004]; chorionic villus (of healthy persons, heterozygous persons, and Smith-Lemli-Opitz syndrome patients) [Ginat 2004]; fibroblast (of healthy persons, heterozygous persons, and Smith-Lemli-Opitz syndrome patients) [Ginat 2004]; brain (high desmosterol synthesis) [Correa-Cerro 2005]; breast (exocrine, high desmosterol synthesis) [Correa-Cerro 2005]; testis (high desmosterol synthesis) [Correa-Cerro 2005]; brain [Lauth 2010]; neuronal cell [Lauth 2010]; HL-60 cell [Horling 2012]; HaCaT cell [Zou 2015]; HEKa cell (human epidermal keratinocyte) [Zou 2015]; hepatoma cell [Zou 2015]; keratinocyte [Zou 2015]; smooth muscle cell [Kohlhaas 2021]; macrophage [Xiao 2020]
Post-translational modification in Homo sapiens: phosphoprotein [Zou 2015]
Variants in Homo sapiens: 91 naturally occurring mutations, expression study, analysis of genotypes and phenotypes, e.g. the Smith-Lemli-Opitz syndrome, resulting from diverse naturally occurring mutations in gene dhcr7, biochemical and physiological effects, e.g. low cholesterol and high precurosor 7-hydrocholesterol contents, overview [Jira 2003]; G344D (site-directed mutagenesis, analogously to the naturally occurring mutation in holoprosencephaly, 50% reduced enzyme activity compared to the wild-type enzyme) [Shim 2004]; G410S (site-directed mutagenesis, analogously to the naturally occurring mutation in holoprosencephaly, inactive mutant) [Shim 2004]; R404C (site-directed mutagenesis, analogously to the naturally occurring mutation in holoprosencephaly, inactive mutant) [Shim 2004]; A247V (natural mutant, Smith-Lemli-Opitz syndrome patient, 3.1% of wild-type enzyme activity, disease severity score is not directly correlated) [Ginat 2004]; C380Y (natural mutant, Smith-Lemli-Opitz syndrome patient, 1.7% of wild-type enzyme activity, disease severity score is not directly correlated) [Ginat 2004]; mutation analysis and population study of patients with Smith-Lemli-Opitz syndrome, overview [Ginat 2004]; R466Q (natural mutant, Smith-Lemli-Opitz syndrome patient, 1.0% of wild-type enzyme activity, disease severity score is not directly correlated) [Ginat 2004]; S169L (natural mutant, Smith-Lemli-Opitz syndrome patient, 6.2% of wild-type enzyme activity, disease severity score is not directly correlated) [Ginat 2004]; T154M (natural mutant, Smith-Lemli-Opitz syndrome patient, 8.2% of wild-type enzyme activity, disease severity score is not directly correlated) [Ginat 2004]; T93M (natural mutant, Smith-Lemli-Opitz syndrome patient, 7.0% of wild-type enzyme activity, disease severity score is not directly correlated) [Ginat 2004]; analysis of dhcr7 gene structure and naturally occurring mutations in the dhcr7 gene leading to formation of several congenital disorders with diverse symptoms, mutant genotypes and phenotypes, overview [Correa-Cerro 2005]; expression of enzyme in Caenorhabditis elegans which is suspected to be defective in 7-dehydrocholesterol reductase activity. Caenorhabditis elegans expressing enzyme contains 80% more cholesterol than wild-type control. Brood size is reduced by 40%, although the growth rate is not significantly changed. Mean life span is increased up to 131% in sterol-deficient medium, probably resulting from acquired resisitance against both UV irradiation and thermal stress [Lee 2005]
Variants in Homo sapiens: E448K (natural mutation present in patient with Smith-Lemli-Opitz syndrome) [Anstey 2005]; L99P (natural mutation present in patient with Smith-Lemli-Opitz syndrome) [Anstey 2005]; splice site mutation at the intron 8 - exon 9 splice junction, natural mutation present in patient with Smith-Lemli-Opitz syndrome [Anstey 2005]; P51H (natural mutation present in patient with Smith-Lemli-Opitz syndrome) [Anstey 2005]; R540L (natural mutation present in patient with Smith-Lemli-Opitz syndrome) [Anstey 2005]; T93M (natural mutation present in patient with Smith-Lemli-Opitz syndrome) [Anstey 2005]; E288K (mutation isolated in patient with severe form of Smith-Lemli-Opitz syndrome, carrying additional heterozygous mutation I251N) [Romano 2005]; I251N (mutation isolated in patient with severe form of Smith-Lemli-Opitz syndrome, carrying additional heterozygous mutation E288K) [Romano 2005]; F174S (enzyme mutation in patients with Smith-Lemli-Opitz syndrome) [Cardoso 2005]; H301R (enzyme mutation in patients with Smith-Lemli-Opitz syndrome) [Cardoso 2005]; identification of seven distinct enzyme mutations in patients with Smith-Lemli-Opitz syndrome [Cardoso 2005]; N274K (enzyme mutation in patients with Smith-Lemli-Opitz syndrome) [Cardoso 2005]; Q98X (enzyme mutation in patients with Smith-Lemli-Opitz syndrome) [Cardoso 2005]; T93M (enzyme mutation in patients with Smith-Lemli-Opitz syndrome) [Cardoso 2005]; W182L (enzyme mutation in patients with Smith-Lemli-Opitz syndrome) [Cardoso 2005]; enzyme knockdown by DHCR7 siRNA [Lauth 2010]; E288K (the mutation is associated with Lemli-Opitz syndrome) [Boland 2016]; E448K (the mutation is associated with Lemli-Opitz syndrome) [Boland 2016]; F302L (the mutation is associated with Lemli-Opitz syndrome) [Boland 2016]; G147D (the mutation is associated with Lemli-Opitz syndrome) [Boland 2016]; G303R (the mutation is associated with Lemli-Opitz syndrome) [Boland 2016]; G410S (the mutation is associated with Lemli-Opitz syndrome) [Boland 2016]; H119L (the mutation is associated with Lemli-Opitz syndrome) [Boland 2016]; H301Q (the mutation is associated with Lemli-Opitz syndrome) [Boland 2016]; H405Y (the mutation is associated with Lemli-Opitz syndrome) [Boland 2016]; L157P (the mutation is associated with Lemli-Opitz syndrome) [Boland 2016]; L99P (the mutation is associated with Lemli-Opitz syndrome) [Boland 2016]; P51S (the mutation is associated with Lemli-Opitz syndrome) [Boland 2016]; Q98X (the mutation is associated with Lemli-Opitz syndrome) [Boland 2016]
Variants in Homo sapiens: R242C (the mutation is associated with Lemli-Opitz syndrome) [Boland 2016]; R352Q (the mutation is associated with Lemli-Opitz syndrome) [Boland 2016]; R352W (the mutation is associated with Lemli-Opitz syndrome) [Boland 2016]; R363C (the mutation is associated with Lemli-Opitz syndrome) [Boland 2016]; R404C (the mutation is associated with Lemli-Opitz syndrome) [Boland 2016]; S113C (the mutation is associated with Lemli-Opitz syndrome) [Boland 2016]; S169L (the mutation is associated with Lemli-Opitz syndrome) [Boland 2016]; T154R (the mutation is associated with Lemli-Opitz syndrome) [Boland 2016]; T93M (the mutation is associated with Lemli-Opitz syndrome) [Boland 2016]; V326L (the mutation is associated with Lemli-Opitz syndrome) [Boland 2016]; V326R (the mutation is associated with Lemli-Opitz syndrome) [Boland 2016]; V330M (the mutation is associated with Lemli-Opitz syndrome) [Boland 2016]; W151X (the mutation is associated with Lemli-Opitz syndrome) [Boland 2016]
Subunits in Homo sapiens: ? * 54500, sequence determination [Waterham 2000]; x * 54500, about, sequence calculation [Jira 2003]; protein structure [Correa-Cerro 2005]; x * 55000, SDS-PAGE [Prabhu 2016]
Molecular weight in Homo sapiens: 54500 Da (? * 54500, sequence determination) [Waterham 2000]; 54500 Da (x * 54500, about, sequence calculation) [Jira 2003]; 55000 Da (x * 55000, SDS-PAGE) [Prabhu 2016]
Temperature optimum in Homo sapiens: 37 °C (in vivo enzyme assay at) [Ginat 2004]
Stability in Homo sapiens: Tween 80 stabilizes during enzyme assay [Shim 2004]; UVB irradiation does not affect enzyme activity [Zou 2015]
Cloning in Homo sapiens: expression in Saccharomyces cerevisiae cells [Waterham 2000]; full length cDNA and 5'-terminal truncated cDNA, for the latter M59 is the first encountered, gene characterization [Waterham 2000]; gene dhcr7, maps to chromosome 11q13, determination of gene structure and organisation, DNA sequence determination and analysis of wild-type and natural mutant genes [Jira 2003]; DNA and amino acid sequence determination and polymorphism analysis of DNA from fetae with holoprosencephaly, naturally occurring mutations involved in pathogenesis are G344D, R404C, and G410S, overexpression of wild-type and mutant enzymes in Saccharomyces cerevisiae as myc-tagged proteins [Shim 2004]; gene Dhcr7, DNA and amino acid sequence determination and analysis, no alternative splicing [Lee 2002]; DNA and amino acid sequence determination, gene structure and organization, gene dhcr7 maps to chromosome 11q12-13 [Correa-Cerro 2005]; expression of mouse embryonic fibroblasts, and in GLI1-positive AsPC1 cells [Lauth 2010]; expressed in CHO-EV and CHO-DHCR24-V5 cells [Luu 2015]
Application in Homo sapiens: diagnostics (enzyme activity measurement can be a tool for prognosis of the Smith-Lemli-Opitz syndrome) [Jira 2003]; diagnostics (enzyme activity measurement is useful for distinguishing Smith-Lemli-Opitz syndrome from carrier or unaffected cells, diagnosis of atypical cases, overview) [Ginat 2004]; medicine (mutational analysis of the DHCR7 gene in individuals from five families with Smith-Lemli-Opitz syndrome. No single mutation is responsible for the photosensitivity which characterizes Smith-Lemli-Opitz syndrome) [Anstey 2005]; medicine (Smith-Lemli-Opitz syndrome is caused not only by disruption of the enzymatic role of 7-dehydrocholesterol reductase as a reductase in cholesterol biosynthesis, but may also involve defects in enzyme resulting in derepression of Sonic Hedgehog signaling) [Koide 2006]; medicine (screening of patients diagnosed for elevated 7-dehydrocholesterol levels identified three individuals affected with Smith-Lemli-Opitz Syndrome, and 22 with elevated 7-dehydrocholesterol levels in the absence of Smith-Lemli-Opitz Syndrome. Seven of these individuals showed no mutation in the gene encoding 7-dehydrocholesterol reductase. The medication history of these individuals revealed aripiprazole and trazodone as common medications to all the false positive results) [Hall 2013]; medicine (interaction with endothelial cells for 48 h down-regulates expression of genes in vascular smooth muscle cells controlling rate-limiting steps of the cholesterol biosynthesis such as HMG-CoA reductase, HMG-CoA-synthase-1, 24-dehydrocholesterol reductase and DHCR7. A decrease in the abundance of 24-dehydrocholesterol reductase and lower cholesterol levels in vascular smooth muscle cells cocultured with endothelial cells is observed) [Kohlhaas 2021]; medicine (upon DNA and RNA viral infection, macrophages reduce 7-dehydrocholesterol reductase (DHCR7) expression. DHCR7 deficiency or treatment with 7-dehydrocholesterol (7-DHC) can specifically promote phosphorylation of IRF3 and enhance type I interferon production in macrophages. Viral infection or 7-DHC treatment enhances AKT3 expression and activation. Deletion of DHCR7 and the DHCR7 inhibitors including AY9944 and the chemotherapy drug tamoxifen promote clearance of Zika virus and multiple viruses in vitro or in vivo) [Xiao 2020]
Names used in Homo sapiens: 7-DHCR [Waterham 2000]; sterol DELTA7-reductase [Waterham 2000, Jira 2003]; 7-dehydrocholesterol DELTA7-reductase [Honda 1998]; Dhcr7 [Jira 2003, Shim 2004, Lee 2002, Ginat 2004, Correa-Cerro 2005, Lauth 2010, Prabhu 2014, Luu 2015, Zou 2015, Boland 2016, Prabhu 2016]; 7-dehydrocholesterol DELTA7 reductase [Ginat 2004]; 3beta-hydroxysterol DELTA7-reductase [Correa-Cerro 2005]
Organism in Homo sapiens: gene DHCR7 [Lauth 2010]

References:
[Waterham 2000] Waterham, H.R.; Wanders, R.J.A. Biochemical and genetic aspects of 7-dehydrocholesterol reductase and Smith-Lemli-Opitz syndrome (2000), Biochim. Biophys. Acta, 1529, 340-356.
[Honda 1998] Honda, A.; Salen, G.; Nguyen, L.B.; Tint, G.S.; Batta, A.K.; Shefer, S. Down-regulation of cholesterol biosynthesis in sitosterolemia: diminished activities of acetoacetyl-CoA thiolase, 3-hydroxy-3-methylglutaryl-CoA synthase, reductase, squalene synthase, and 7-dehydrocholesterol DELTA7-reductase in liver and mononuclear leukocytes (1998), J. Lipid Res., 39, 44-50.
[Honda 1999] Honda, A.; Salen, G.; Shefer, S.; Batta, A.K.; Honda, M.; Xu, G.; Tint, G.S.; Matsuzaki, Y.; Shoda, J.; Tanaka, N. Bile acid synthesis in the Smith-Lemli-Opitz syndrome: effects of dehydrocholesterols on cholesterol 7.alpha-hydroxylase and 27-hydroxylase activities in rat liver (1999), J. Lipid Res., 40, 1520-1528.
[Jira 2003] Jira, P.E.; Waterham, H.R.; Wanders, R.J.; Smeitink, J.A.; Sengers, R.C.; Wevers, R.A. Smith-Lemli-Opitz syndrome and the DHCR7 gene (2003), Ann. Hum. Genet., 67, 269-280.
[Shim 2004] Shim, Y.H.; Bae, S.H.; Kim, J.H.; Kim, K.R.; Kim, C.J.; Paik, Y.K. A novel mutation of the human 7-dehydrocholesterol reductase gene reduces enzyme activity in patients with holoprosencephaly (2004), Biochem. Biophys. Res. Commun., 315, 219-223.
[Lee 2002] Lee, J.N.; Bae, S.H.; Paik, Y.K. Structure and alternative splicing of the rat 7-dehydrocholesterol reductase gene (2002), Biochim. Biophys. Acta, 1576, 148-156.
[Ginat 2004] Ginat, S.; Battaile, K.P.; Battaile, B.C.; Maslen, C.; Gibson, K.M.; Steiner, R.D. Lowered DHCR7 activity measured by ergosterol conversion in multiple cell types in Smith-Lemli-Opitz syndrome (2004), Mol. Genet. Metab., 83, 175-183.
[Correa-Cerro 2005] Correa-Cerro, L.S.; Porter, F.D. 3beta-hydroxysterol DELTA7-reductase and the Smith-Lemli-Opitz syndrome (2005), Mol. Genet. Metab., 84, 112-126.
[Lee 2005] Lee, E.Y.; Shim, Y.H.; Chitwood, D.J.; Hwang, S.B.; Lee, J.; Paik, Y.K. Cholesterol-producing transgenic Caenorhabditis elegans lives longer due to newly acquired enhanced stress resistance (2005), Biochem. Biophys. Res. Commun., 328, 929-936.
[Anstey 2005] Anstey, A.V.; Azurdia, R.M.; Rhodes, L.E.; Pearse, A.D.; Bowden, P.E. Photosensitive Smith-Lemli-Opitz syndrome is not caused by a single gene mutation: analysis of the gene encoding 7-dehydrocholesterol reductase in five U.K. families (2005), Br. J. Dermatol., 153, 774-779.
[Koide 2006] Koide, T.; Hayata, T.; Cho, K.W.Y. Negative regulation of Hedgehog signaling by the cholesterogenic enzyme 7-dehydrocholesterol reductase (2006), Development, 133, 2395-2405.
[Romano 2005] Romano, F.; fiore, B.; Pezzino, F.M.; Longombardo, M.T.; Cefalu, A.B.; Noto, D.; Puglisi, A.; Brogna, A.; Mattina, T.; Averna, M.; Travali, S. A novel mutation of the DHCR7 gene in a Sicilian compound heterozygote with Smith-Lemli-Optiz syndrome (2005), Mol. Diagn., 9, 201-204.
[Cardoso 2005] Cardoso, M.L.; Balreia, A.; Martins, E.; Nunes, L.; Cabral, A.; Marques, M.; Reis Lima, M. ; Marques, J.S. ; Medeira, A. ; Cordeiro, I. ; Pedro, S. ; Mota, M.C.; Dionisi-Vici, C.; Santorelli, F.M.; Jakobs, C.; Clayton, P.T.; Vilarinho, L. Molecular studies in Portuguese patients with Smith-Lemli-Opitz syndrome an report of three new mutations in DHCR7 (2005), Mol. Genet. Metab., 85, 228-235.
[Lauth 2010] Lauth, M.; Rohnalter, V.; Bergstroem, A.; Kooshesh, M.; Svenningsson, P.; Toftgard, R. Antipsychotic drugs regulate hedgehog signaling by modulation of 7-dehydrocholesterol reductase levels (2010), Mol. Pharmacol., 78, 486-496.
[Horling 2012] Horling, A.; Mueller, C.; Barthel, R.; Bracher, F.; Imming, P. A new class of selective and potent 7-dehydrocholesterol reductase inhibitors (2012), J. Med. Chem., 55, 7614-7622.
[Hall 2013] Hall, P.; Michels, V.; Gavrilov, D.; Matern, D.; Oglesbee, D.; Raymond, K.; Rinaldo, P.; Tortorelli, S. Aripiprazole and trazodone cause elevations of 7-dehydrocholesterol in the absence of Smith-Lemli-Opitz Syndrome (2013), Mol. Genet. Metab., 110, 176-178.
[Prabhu 2014] Prabhu, A.V.; Sharpe, L.J.; Brown, A.J. The sterol-based transcriptional control of human 7-dehydrocholesterol reductase (DHCR7): Evidence of a cooperative regulatory program in cholesterol synthesis (2014), Biochim. Biophys. Acta, 1842, 1431-1439.
[Luu 2015] Luu, W.; Hart-Smith, G.; Sharpe, L.J.; Brown, A.J. The terminal enzymes of cholesterol synthesis, DHCR24 and DHCR7, interact physically and functionally (2015), J. Lipid Res., 56, 888-897.
[Zou 2015] Zou, L.; Porter, T.D. Rapid suppression of 7-dehydrocholesterol reductase activity in keratinocytes by vitamin D (2015), J. Steroid Biochem. Mol. Biol., 148, 64-71.
[Boland 2016] Boland, M.R.; Tatonetti, N.P. Investigation of 7-dehydrocholesterol reductase pathway to elucidate off-target prenatal effects of pharmaceuticals: a systematic review (2016), Pharmacogenomics J., 16, 411-429.
[Prabhu 2016] Prabhu, A.V.; Luu, W.; Li, D.; Sharpe, L.J.; Brown, A.J. DHCR7: A vital enzyme switch between cholesterol and vitamin D production (2016), Prog. Lipid Res., 64, 138-151.
[Kohlhaas 2021] Kohlhaas, J.; Jaeger, M.; Lust, L.; De La Torre, C.; Hecker, M.; Korff, T. Endothelial cells control vascular smooth muscle cell cholesterol levels by regulating 24-dehydrocholesterol reductase expression (2021), Exp. Cell Res., 399, 112446 .
[Xiao 2020] Xiao, J.; Li, W.; Zheng, X.; Qi, L.; Wang, H.; Zhang, C.; Wan, X.; Zheng, Y.; Zhong, R.; Zhou, X.; Lu, Y.; Li, Z.; Qiu, Y.; Liu, C.; Zhang, F.; Zhang, Y.; Xu, X.; Yang, Z.; Chen, H.; Zhai, Q.; Wei, B.; Wang, H. Targeting 7-dehydrocholesterol reductase integrates cholesterol metabolism and IRF3 activation to eliminate infection (2020), Immunity, 52, 109-122.e6 .